L-asparagine biosynthesis in Pediococcus pentosaceus (strain ATCC 25745 / CCUG 21536 / LMG 10740 / 183-1w)

Class: Amino-acid biosynthesis

Sub-pathway: L-asparagine from L-aspartate (ammonia route)
Step 1 of 1: Aspartate--ammonia ligase, gene asnA (PEPE_1469), UniProt Q03E72, EC 6.3.1.1
  L-aspartate + NH4(+) + ATP = L-asparagine + AMP + diphosphate + H(+) [RHEA:11372]
  Location: Cytoplasm
  Evidence for the pathway: by sequence model
